Pyridoxal phosphate phosphatase (PDXP, UniProt Q96GD0)

Organism: Homo sapiens
Cofactors: Magnesium
EC: 3.1.3.3; 3.1.3.74
Copies in the complex: 2

Function:
Protein serine phosphatase that dephosphorylates 'Ser-3' in cofilin and probably also dephosphorylates phospho-serine residues in DSTN. Regulates cofilin-dependent actin cytoskeleton reorganization. Required for normal progress through mitosis and normal cytokinesis. Does not dephosphorylate phospho-threonines in LIMK1. Does not dephosphorylate peptides containing phospho-tyrosine. Pyridoxal phosphate phosphatase. Has some activity towards pyridoxal 5'-phosphate (PLP), pyridoxine 5'-phosphate (PMP) and pyridoxine 5'-phosphate (PNP), with a highest activity with PLP followed by PNP.

Reactions catalysed:
Adenosine triphosphate + Pyridoxal <=> Adenosine diphosphate + Pyridoxal 5'-phosphate
Pyridoxine 5'-phosphate + Water => Pyridoxine + Phosphoric acid
Pyridoxal 5'-phosphate + Water => Pyridoxal + Phosphoric acid
Pyridoxamine + Phosphoric acid <= Pyridoxamine 5'-phosphate + Water